Role of H2S in lung inflammation
Anti‐inflammatory and antiviral roles of hydrogen sulfide: Rationale for considering H2S donors in COVID‐19 therapy. Valentina Citi, et al. Br J Pharmacol. 2020 Nov;177(21):4931-4941. PMC7436626, FIGURE 1

Role of H2S in lung inflammation. H2S shows many beneficial effects in lung inflammation disease. In particular, (a) H2S is able to break mucin disulfide bonds, making the mucus less viscous and easier to be expelled by the respiratory ciliary apparatus, facilitating the elimination of potentially harmful viruses or extraneous particles. (b) H2S blocks activation of the NF‐κB pathway, through the sulfhydration and inhibition of IKκβ enzyme, preventing the translocation of NF‐κB into the nucleus, thus preventing generation of the cytokine storm. (c) H2S promotes the activation of Nrf2, enhancing the expression of antioxidant molecules and enzymes. Moreover, H2S is endowed with direct antioxidant activity, thus protecting the tissues from the oxidative stress. (d) H2S activates KATP channels expressed on the cell membrane of bronchial smooth muscle cells, promoting bronchodilation, and blocks the Na+/K+ ATPase pump, triggering electrolyte absorption and enhancing mucociliary clearance

Automatic matches of the figure's words to Homo sapiens gene names (unchecked): IL1B, IL6, KEAP1
